Organism: Azobacteroides pseudotrichonymphae genomovar. CFP2

Sub-pathway: isopentenyl diphosphate from 1-deoxy-D-xylulose 5-phosphate
Step 2 of 6: 2-C-methyl-D-erythritol 4-phosphate cytidylyltransferase, gene ispD (CFPG_111), UniProt B6YQA2, EC 2.7.7.60
  2-C-methyl-D-erythritol 4-phosphate + CTP + H(+) = 4-CDP-2-C-methyl-D-erythritol + diphosphate [RHEA:13429]
  Function: Catalyzes the formation of 4-diphosphocytidyl-2-C-methyl-D-erythritol from CTP and 2-C-methyl-D-erythritol 4-phosphate (MEP).
  Evidence for the pathway: by sequence model
Step 3 of 6: 4-diphosphocytidyl-2-C-methyl-D-erythritol kinase, gene ispE (CFPG_135), UniProt B6YQC6, EC 2.7.1.148
  4-CDP-2-C-methyl-D-erythritol + ATP = 4-CDP-2-C-methyl-D-erythritol 2-phosphate + ADP + H(+) [RHEA:18437]
  Evidence for the pathway: by sequence model
Step 4 of 6: 2-C-methyl-D-erythritol 2,4-cyclodiphosphate synthase, gene ispF (CFPG_667), UniProt B6YRV8, EC 4.6.1.12
  4-CDP-2-C-methyl-D-erythritol 2-phosphate = 2-C-methyl-D-erythritol 2,4-cyclic diphosphate + CMP [RHEA:23864]
  Cofactors: a divalent metal cation
  Function: Involved in the biosynthesis of isopentenyl diphosphate (IPP) and dimethylallyl diphosphate (DMAPP), two major building blocks of isoprenoid compounds. Catalyzes the conversion of 4-diphosphocytidyl-2-C-methyl-D-erythritol 2-phosphate (CDP-ME2P) to 2-C-methyl-D-erythritol 2,4-cyclodiphosphate (ME-CPP) with a corresponding release of cytidine 5-monophosphate (CMP).
  Evidence for the pathway: by sequence model
Step 6 of 6: 4-hydroxy-3-methylbut-2-enyl diphosphate reductase, gene ispH (CFPG_127), UniProt B6YQB8, EC 1.17.7.4
  isopentenyl diphosphate + 2 oxidized [2Fe-2S]-[ferredoxin] + H2O = (2E)-4-hydroxy-3-methylbut-2-enyl diphosphate + 2 reduced [2Fe-2S]-[ferredoxin] + 2 H(+) [RHEA:24488]
  dimethylallyl diphosphate + 2 oxidized [2Fe-2S]-[ferredoxin] + H2O = (2E)-4-hydroxy-3-methylbut-2-enyl diphosphate + 2 reduced [2Fe-2S]-[ferredoxin] + 2 H(+) [RHEA:24825]
  Cofactors: [4Fe-4S] cluster
  Evidence for the pathway: by sequence model

Pathway: isopentenyl diphosphate biosynthesis via DXP pathway (isoprenoid biosynthesis) in Azobacteroides pseudotrichonymphae genomovar. CFP2.
